Compound: Adifoline
KEGG compound C09020

## Properties
- Formula: C22H20N2O7
- Exact mass: 424.1271
- Mol weight: 424.40

## Cross-references
- CAS: 20072-28-0
- PubChem: 11212
- ChEBI: 2488
- KNApSAcK: C00001674
- J-GLOBAL: J82.368F
